# hsa-miR-361-5p
Type: microRNA
Organism: Homo sapiens
Identifier: URS00000CF1D2_9606

Targets:
- hsa-miR-361-5p (microRNA) destabilizes CXCR6 by post transcriptional regulation. PMID 26872014
- hsa-miR-361-5p (microRNA) represses the expression of CXCR6 by post transcriptional regulation. PMID 26872014